Increase, Liver and splenic hemosiderosis leads to N/A, Methemoglobinemia, decreased hemoglobin, hematocrit, red blood cell number
Key event relationship 169, AOP-Wiki
Upstream event: Increase, Liver and splenic hemosiderosis
Downstream event: N/A, Methemoglobinemia, decreased hemoglobin, hematocrit, red blood cell number

Part of:
- Oxidation of iron in hemoglobin leading to hematotoxicity (AOP 31)